EC 5.3.1.17: 5-dehydro-4-deoxy-D-glucuronate isomerase (BRENDA)
Reaction: 5-dehydro-4-deoxy-D-glucuronate = 3-deoxy-D-glycero-2,5-hexodiulosonate
Class: 5-dehydro-4-deoxy-D-glucuronate isomerase
BRENDA pathways: sulfated glycosaminoglycan metabolism
KEGG pathways: Pentose and glucuronate interconversions
MetaCyc pathways: 4-deoxy-L-threo-hex-4-enopyranuronate degradation

Protein:
- Escherichia coli [Rothe 2013, Rodina 2011]
- ATCC 14968; Pseudomonas sp. [Preiss 1966]
- gbs1892 (Q8E369); Streptococcus agalactiae serotype III COH1, Streptococcus agalactiae serotype III COH1 NEM316 [Maruyama 2015]
- kduI (Q46938); Escherichia coli [Crowther 2005, Dadinova 2016]

Natural substrates and products:
- 5-dehydro-4-deoxy-D-glucuronate -> (4S)-4,6-dihydroxy-2,5-dioxohexanoate; Escherichia coli [Crowther 2005, Rodina 2011]

Substrates and products:
- 4-Deoxy-L-threo-hexosulose uronate -> 3-Deoxy-D-glycero-2,5-hexodiulosonate; Pseudomonas sp., Streptococcus agalactiae serotype III COH1, Streptococcus agalactiae serotype III COH1 NEM316 [Preiss 1966, Maruyama 2015]

Specific activity:
- 4.36 µmol/min/mg; Pseudomonas sp. [Preiss 1966]

Function:
- metabolism (the KduI enzyme facilitates the conversion of galacturonate and glucuronate and facilitates the growth of Escherichia coli on galacturonate and glucuronate in the presence of osmotically active sucrose); Escherichia coli [Rothe 2013]

Expression:
- up-regulated (50 mM glucuronate induces kduI gene expression 7-11fold under aerobic conditions and 19-54fold under anaerobic conditions); Escherichia coli [Rothe 2013]

Variants:
- C72A (4.15% of wild-type activity); Streptococcus agalactiae serotype III COH1 [Maruyama 2015]
- N106A (6.3% of wild-type activity); Streptococcus agalactiae serotype III COH1 [Maruyama 2015]
- T74A (0.5% of wild-type activity); Streptococcus agalactiae serotype III COH1 [Maruyama 2015]

Subunits:
- KduI forms polydisperse mixtures consisting of different oligomeric states, i.e. dimers, hexamers, dodecamers; Escherichia coli [Dadinova 2016]
- x * 24000, SDS-PAGE; Streptococcus agalactiae serotype III COH1 [Maruyama 2015]
- x * 31000, SDS-PAGE; Escherichia coli [Rodina 2011]
- hexamer (6 * 31000, crystal structure, SDS-PAGE); Escherichia coli [Crowther 2005]

Molecular weight:
- 165000 Da (hexamer, dynamic light scattering measurements); Escherichia coli [Crowther 2005]
- 188000 Da (gel filtration and analytical ultracentrifugation); Escherichia coli [Dadinova 2016]
- 290000 Da (trace amounts, gel filtration and analytical ultracentrifugation); Escherichia coli [Dadinova 2016]
- 31000 Da (6 * 31000, crystal structure, SDS-PAGE); Escherichia coli [Crowther 2005]
- 31000 Da (x * 31000, SDS-PAGE); Escherichia coli [Rodina 2011]
- 75000 Da (trace amounts, gel filtration and analytical ultracentrifugation); Escherichia coli [Dadinova 2016]

pH optimum:
- 7-7.5; Pseudomonas sp. [Preiss 1966]

Storage:
- 0-3°C, stable for 1 month; Pseudomonas sp. [Preiss 1966]

Crystal structure:
- DhuI adopts an alpha/beta/alpha-barrel structure as a basic scaffold similar to that of ribose 5-phosphate isomerase; Streptococcus agalactiae serotype III COH1 [Maruyama 2015]

Cloning:
- expressed in Escherichia coli BL21 cells; Escherichia coli [Rodina 2011]
- expressed in Escherichia coli JM109 or KRX cells; Escherichia coli [Rothe 2013]
- expression in Escherichia coli; Streptococcus agalactiae serotype III COH1, Escherichia coli [Maruyama 2015, Dadinova 2016]
- expression in Escherichia coli, strain B348; Escherichia coli [Crowther 2005]

Purification:
- Ni-CAM chelating resin chromatography; Escherichia coli [Rodina 2011]

Names used:
- 4-deoxy-L-threo-5-hexosulose-uronate ketol-isomerase; Escherichia coli [Rodina 2011]
- 5-keto 4-deoxyuronate isomerase; Escherichia coli [Rothe 2013]
- 5-keto-4-deoxyuronate isomerase; Escherichia coli [Crowther 2005, Rodina 2011]
- DhuI; Streptococcus agalactiae serotype III COH1 [Maruyama 2015]
- gbs1892; Streptococcus agalactiae serotype III COH1 [Maruyama 2015]
- KduI; Escherichia coli [Crowther 2005, Rothe 2013, Rodina 2011, Dadinova 2016]

References:
[Preiss 1966] Preiss, J. 4-Deoxy-L-threo-5-hexosulose uronic acid isomerase (1966), Methods Enzymol., 9, 602-604.
[Crowther 2005] Crowther, R.L.; Georgiadis, M.M. The crystal structure of 5-keto-4-deoxyuronate isomerase from Escherichia coli (2005), Proteins, 61, 680-684.
[Rothe 2013] Rothe, M.; Alpert, C.; Loh, G.; Blaut, M. Novel insights into E. colis hexuronate metabolism: KduI facilitates the conversion of galacturonate and glucuronate under osmotic stress conditions (2013), PLoS ONE, 8, e56906.
[Rodina 2011] Rodina, E.; Vorobieva, N.; Kurilova, S.; Mikulovich, J.; Vainonen, J.; Aro, E.M.; Nazarova, T. Identification of new protein complexes of Escherichia coli inorganic pyrophosphatase using pull-down assay (2011), Biochimie, 93, 1576-1583.
[Maruyama 2015] Maruyama, Y.; Oiki, S.; Takase, R.; Mikami, B.; Murata, K.; Hashimoto, W. Metabolic fate of unsaturated glucuronic/iduronic acids from glycosaminoglycans molecular identification and structure determination of streptococcal isomerase and dehydrogenase (2015), J. Biol. Chem., 290, 6281-6292 .
[Dadinova 2016] Dadinova, L.A.; Shtykova, E.V.; Konarev, P.V.; Rodina, E.V.; Snalina, N.E.; Vorobyeva, N.N.; Kurilova, S.A.; Nazarova, T.I.; Jeffries, C.M.; Svergun, D.I. X-Ray solution scattering study of four Escherichia coli enzymes involved in stationary-phase metabolism (2016), PLoS ONE, 11, e0156105 .